Organism: Picosynechococcus sp. (strain ATCC 27264 / PCC 7002 / PR-6) (Agmenellum quadruplicatum)

Member: Light-independent protochlorophyllide reductase subunit B, gene chlB (SYNPCC7002_A1652), UniProt B1XP49, EC 1.3.7.7
  chlorophyllide a + oxidized 2[4Fe-4S]-[ferredoxin] + 2 ADP + 2 phosphate = protochlorophyllide a + reduced 2[4Fe-4S]-[ferredoxin] + 2 ATP + 2 H2O [RHEA:28202]
  Cofactors: [4Fe-4S] cluster
  Evidence for the pathway: by sequence model
Member: Light-independent protochlorophyllide reductase iron-sulfur ATP-binding protein, gene chlL (SYNPCC7002_A2347), UniProt Q53450, EC 1.3.7.7
  chlorophyllide a + oxidized 2[4Fe-4S]-[ferredoxin] + 2 ADP + 2 phosphate = protochlorophyllide a + reduced 2[4Fe-4S]-[ferredoxin] + 2 ATP + 2 H2O [RHEA:28202]
  Cofactors: [4Fe-4S] cluster
  Evidence for the pathway: by sequence model

Pathway: chlorophyll biosynthesis (light-independent) (porphyrin-containing compound metabolism) in Picosynechococcus sp. (strain ATCC 27264 / PCC 7002 / PR-6) (Agmenellum quadruplicatum).
